# L-glutamate:tRNA(Gln) ligase (AMP-forming)
KEGG reaction R03651

## Equation
ATP + L-Glutamate + tRNA(Gln) <=> AMP + Diphosphate + L-Glutamyl-tRNA(Gln)

## Compounds
ATP (C00002, C10H16N5O13P3)
Diphosphate (C00013, H4P2O7)
AMP (C00020, C10H14N5O7P)
L-Glutamate (C00025, C5H9NO4)
tRNA(Gln) (C01640)
L-Glutamyl-tRNA(Gln) (C06112, C20H28N6O13PR(C5H8O6PR)n)

## Substrate-product pairs
tRNA(Gln) / L-Glutamyl-tRNA(Gln) (RC00055)
L-Glutamate / L-Glutamyl-tRNA(Gln) (RC00523)

## Pathways
Aminoacyl-tRNA biosynthesis (map00970)
Metabolic pathways (map01100)

## Enzymes
glutamate---tRNAGln ligase (EC 6.1.1.24)

## Orthologs
nondiscriminating glutamyl-tRNA synthetase (gltX, K09698)

## Cross-references
RHEA: 18400 64615
